Organism: Clostridium botulinum (strain ATCC 19397 / Type A)

Sub-pathway: S-adenosyl-L-methionine from L-methionine
Step 1 of 1: S-adenosylmethionine synthase, gene metK (CLB_0208), UniProt A7FQI8, EC 2.5.1.6
  L-methionine + ATP + H2O = S-adenosyl-L-methionine + phosphate + diphosphate [RHEA:21080]
  Cofactors: Mg(2+), K(+)
  Location: Cytoplasm
  Evidence for the pathway: by sequence model

Pathway: S-adenosyl-L-methionine biosynthesis (amino-acid biosynthesis) in Clostridium botulinum (strain ATCC 19397 / Type A).
